Curated chemical-gene interactions, Comparative Toxicogenomics Database (part 2 of 2)
Organism: Homo sapiens

- the compound inhibits the reaction [SLC47A1 protein results in increased uptake of Tetraethylammonium] (PMID 27989701)
- the compound inhibits the reaction [SLC47A2 protein results in increased uptake of 1-Methyl-4-phenylpyridinium] (PMID 22419765)
- the compound inhibits the reaction [SLC47A2 protein results in increased uptake of Tetraethylammonium] (PMID 27989701)
- the compound inhibits the reaction [SLCO1A2 protein results in increased uptake of Quercetin] (PMID 24947867)
- the compound inhibits the reaction [TGFB1 protein results in increased phosphorylation of SMAD2 protein] (PMID 34217686)
- [the compound co-treated with kaempferol] results in decreased expression of SOX2 mRNA (PMID 35063459)
- the compound inhibits the reaction [TGFB1 protein results in increased expression of VIM protein] (PMID 34217686)
- the compound affects the reaction [Lipopolysaccharides results in increased secretion of TNF protein] (PMID 17092623)
- the compound inhibits the reaction [Particulate Matter results in increased secretion of TNF protein] (PMID 15613243)
- the compound inhibits the reaction [TRH protein results in increased secretion of TSHB protein] (PMID 7851873)

Effects on cell and tissue processes:
- [the compound co-treated with gambogic acid] affects activation of cysteine-type endopeptidase activity, in Hep G2 Cells (PMID 24373880)
- [the compound co-treated with gambogic acid] affects activation of cysteine-type endopeptidase activity, in K562 Cells (PMID 24373880)
- the compound results in decreased androgen metabolic process, in Microsomes, Liver (PMID 26599973)
- [the compound results in decreased androgen metabolic process] which results in decreased metabolism of Testosterone, in Microsomes, Liver (PMID 26599973)
- the compound results in increased apoptotic chromosome condensation, in Brain, Cell Line, Tumor (PMID 30003979)
- the compound inhibits the reaction [Cadmium results in increased apoptotic DNA fragmentation], in U937 Cells (PMID 10970901)
- the compound results in increased apoptotic DNA fragmentation, in Brain, Cell Line, Tumor (PMID 30003979)
- the compound inhibits the reaction [Pilocarpine results in increased apoptotic process], in Skin, Fibroblasts (PMID 19927300)
- the compound inhibits the reaction [bisphenol A results in decreased ATP biosynthetic process], in Embryonic Stem Cells, Myocytes, Cardiac (PMID 31830493)
- pinostrobin inhibits the reaction [the compound results in increased ATP-dependent activity], in Cell-Free System (PMID 37259354)
- tectochrysin inhibits the reaction [the compound results in increased ATP-dependent activity], in Cell-Free System (PMID 37259354)
- the compound results in increased ATP-dependent activity, in Cell-Free System (PMID 37259354)
- the compound inhibits the reaction [[tangeretin results in increased activity of ABCB1 protein] which results in increased ATP hydrolysis activity], in Mouth, Epidermis, Cell Line, Tumor (PMID 34217736)
- the compound promotes the reaction [[galangin results in increased activity of ABCB1 protein] which results in increased ATP hydrolysis activity], in Mouth, Epidermis, Cell Line, Tumor (PMID 34217736)
- the compound promotes the reaction [[kaempferol results in increased activity of ABCB1 protein] which results in increased ATP hydrolysis activity], in Mouth, Epidermis, Cell Line, Tumor (PMID 34217736)
- [the compound results in increased activity of ABCB1 protein] which results in increased ATP hydrolysis activity, in Mouth, Epidermis, Cell Line, Tumor (PMID 34217736)
- the compound inhibits the reaction [Dinoprostone results in increased calcium-mediated signaling], in Bone and Bones, Cells (PMID 8889840)
- the compound inhibits the reaction [bisphenol A results in increased calmodulin-dependent protein phosphatase activity], in Embryonic Stem Cells, Myocytes, Cardiac (PMID 31830493)
- the compound affects cardiac muscle cell contraction, in Induced Pluripotent Stem Cells, Myocytes, Cardiac, Cells, Cultured (PMID 30700234)
- the compound results in decreased cardiac muscle cell contraction, in Induced Pluripotent Stem Cells, Myocytes, Cardiac (PMID 25538221)
- the compound affects carnitine transmembrane transport, in Placenta, Cell Line, Tumor (PMID 30735677)
- the compound affects carnitine transmembrane transport, in Placenta, Microvilli, Cell Membrane (PMID 30735677)
- [the compound affects carnitine transmembrane transport] which results in decreased import of Carnitine, in Placenta, Cell Line, Tumor (PMID 30735677)
- [the compound affects carnitine transmembrane transport] which results in decreased import of Carnitine, in Placenta, Microvilli, Cell Membrane (PMID 30735677)
- the compound results in decreased cell death, in Gingiva, Fibroblasts, Cells, Cultured (PMID 11245857)
- [the compound results in increased susceptibility to Doxorubicin] which results in increased cell death, in MCF-7 Cells (PMID 28987325)
- Temozolomide promotes the reaction [the compound results in decreased cell growth], in Brain, Cell Line, Tumor (PMID 30003979)
- the compound promotes the reaction [Temozolomide results in decreased cell growth], in Brain, Cell Line, Tumor (PMID 30003979)
- the compound results in decreased cell growth, in Brain, Cell Line, Tumor (PMID 30003979)
- [the compound results in increased susceptibility to Sorafenib] which affects cell growth, in Liver, Cell Line, Tumor (PMID 30659321)
- [the compound results in increased susceptibility to Vincristine] which results in decreased cell growth, in Mouth, Cell Line, Tumor (PMID 28669723)
- the compound inhibits the reaction [Dinoprostone results in increased cell population proliferation], in Bone and Bones, Cells (PMID 8889840)
- the compound promotes the reaction [1-cyclohexyl-4-(3-(5-methoxy-1,2,3,4-tetrahydro-naphthalen-1-yl)-propyl)-piperazine promotes the reaction [Doxorubicin results in decreased cell population proliferation]], in MCF-7 Cells (PMID 16891467)
- the compound promotes the reaction [Doxorubicin results in decreased cell population proliferation], in MCF-7 Cells (PMID 16891467)
- the compound promotes the reaction [PB28 compound promotes the reaction [Doxorubicin results in decreased cell population proliferation]], in MCF-7 Cells (PMID 16891467)
- the compound results in decreased cell population proliferation, in Retina, Retinal Pigment Epithelium, Cells, Cultured (PMID 9702177)
- the compound results in decreased cell population proliferation, in Prostate, Cell Line, Tumor (PMID 1661414)
- the compound results in decreased cell population proliferation, in Fibroblasts, Cells, Cultured (PMID 1661414)
- the compound affects the reaction [bisphenol A affects cellular calcium ion homeostasis], in Embryonic Stem Cells, Myocytes, Cardiac (PMID 31830493)
- the compound inhibits the reaction [bisphenol F affects cellular calcium ion homeostasis], in Embryonic Stem Cells, Myocytes, Cardiac (PMID 34023961)
- kaempferol promotes the reaction [the compound results in decreased cellular metabolic process], in Breast, Cell Line, Tumor (PMID 35063459)
- kaempferol promotes the reaction [the compound results in decreased cellular metabolic process], in Breast, Tumor Cells, Cultured (PMID 35063459)
- N-(oxo-5,6-dihydrophenanthridin-2-yl)-N,N-dimethylacetamide hydrochloride inhibits the reaction [the compound promotes the reaction [Paclitaxel results in decreased cellular metabolic process]], in Urinary Bladder, Cell Line, Tumor (PMID 19426673)
- N-(oxo-5,6-dihydrophenanthridin-2-yl)-N,N-dimethylacetamide hydrochloride inhibits the reaction [the compound promotes the reaction [Paclitaxel results in decreased cellular metabolic process]], in HeLa Cells (PMID 19426673)
- [Oleanolic Acid co-treated with the compound] results in decreased cellular metabolic process, in Hep G2 Cells (PMID 31704064)
- the compound inhibits the reaction [3-(2-hydroxy-4-(1,1-dimethylheptyl)phenyl)-4-(3-hydroxypropyl)cyclohexanol results in decreased cellular metabolic process], in Muscles, Cell Line, Tumor (PMID 33174160)
- the compound promotes the reaction [kaempferol results in decreased cellular metabolic process], in Breast, Cell Line, Tumor (PMID 35063459)
- the compound promotes the reaction [kaempferol results in decreased cellular metabolic process], in Breast, Tumor Cells, Cultured (PMID 35063459)
- the compound promotes the reaction [Paclitaxel results in decreased cellular metabolic process], in Urinary Bladder, Cell Line, Tumor (PMID 19426673)
- the compound promotes the reaction [Paclitaxel results in decreased cellular metabolic process], in HeLa Cells (PMID 19426673)
- the compound results in decreased cellular metabolic process, in Urinary Bladder, Cell Line, Tumor (PMID 19426673)
- the compound results in decreased cellular metabolic process, in HeLa Cells (PMID 19426673)
- the compound results in decreased cellular metabolic process, in Breast, Cell Line, Tumor (PMID 35063459)
- the compound results in decreased cellular metabolic process, in Breast, Tumor Cells, Cultured (PMID 35063459)
- [the compound results in increased susceptibility to Paclitaxel] which results in decreased cellular metabolic process, in Breast, Cell Line, Tumor (PMID 30790579)
- the compound inhibits the reaction [Nimodipine inhibits the reaction [Adenosine Triphosphate results in increased chloride transmembrane transport]], in HT29 Cells (PMID 33872679)
- the compound results in decreased doxorubicin transport, in K562 Cells (PMID 33321149)
- the compound results in decreased export across plasma membrane, in Kidney Tubules, Proximal, Cell Line, Transformed (PMID 28549670)
- [the compound results in decreased export across plasma membrane] which results in decreased export of calcein AM, in Kidney Tubules, Proximal, Cell Line, Transformed (PMID 28549670)
- the compound results in decreased inward rectifier potassium channel activity, in HEK293 Cells (PMID 30561737)
- the compound inhibits the reaction [bisphenol F results in increased mitochondrial fission], in Embryonic Stem Cells, Myocytes, Cardiac, Mitochondria (PMID 34023961)
- the compound inhibits the reaction [bisphenol A results in decreased mitochondrion organization], in Embryonic Stem Cells, Myocytes, Cardiac (PMID 31830493)
- the compound results in increased monoatomic ion transport, in Prostate, Cell Line, Tumor (PMID 1661414)
- the compound affects negative regulation of cardiac muscle cell contraction, in Induced Pluripotent Stem Cells, Myocytes, Cardiac (PMID 34592322)
- the compound promotes the reaction [Doxorubicin results in increased negative regulation of cell population proliferation], in A549 Cells (PMID 32217108)
- the compound promotes the reaction [Paclitaxel results in increased negative regulation of cell population proliferation], in A549 Cells (PMID 32217108)
- the compound results in increased negative regulation of cell population proliferation, in Hep G2 Cells (PMID 32522578)
- [the compound results in increased regulation of cellular response to drug] which results in increased negative regulation of cell population proliferation, in KB Cells (PMID 32497533)
- the compound results in increased negative regulation of inward rectifier potassium channel activity, in HEK293 Cells (PMID 30561737)
- the compound results in increased negative regulation of membrane repolarization during cardiac muscle cell action potential, in Induced Pluripotent Stem Cells, Myocytes, Cardiac (PMID 34592322)
- Acetylcysteine inhibits the reaction [[the compound co-treated with gambogic acid] affects negative regulation of proteasomal protein catabolic process], in Hep G2 Cells (PMID 24373880)
- Acetylcysteine inhibits the reaction [[the compound co-treated with gambogic acid] affects negative regulation of proteasomal protein catabolic process], in K562 Cells (PMID 24373880)
- [the compound co-treated with gambogic acid] affects negative regulation of proteasomal protein catabolic process, in Hep G2 Cells (PMID 24373880)
- [the compound co-treated with gambogic acid] affects negative regulation of proteasomal protein catabolic process, in K562 Cells (PMID 24373880)
- the compound affects negative regulation of toxin transport, in Caco-2 Cells (PMID 23562926)
- [the compound results in decreased activity of ABCB1 protein] which affects negative regulation of transport, in Caco-2 Cells (PMID 24321342)
- [the compound binds to and affects the activity of ABCB1 protein] which results in increased negative regulation of xenobiotic detoxification by transmembrane export across the plasma membrane, in KB Cells (PMID 32497533)
- benzyloxycarbonyl-valyl-alanyl-aspartic acid inhibits the reaction [[the compound co-treated with gambogic acid] affects positive regulation of apoptotic process], in Hep G2 Cells (PMID 24373880)
- benzyloxycarbonyl-valyl-alanyl-aspartic acid inhibits the reaction [[the compound co-treated with gambogic acid] affects positive regulation of apoptotic process], in K562 Cells (PMID 24373880)
- [the compound co-treated with gambogic acid] affects positive regulation of apoptotic process, in Hep G2 Cells (PMID 24373880)
- [the compound co-treated with gambogic acid] affects positive regulation of apoptotic process, in K562 Cells (PMID 24373880)
- abamectin inhibits the reaction [the compound results in increased positive regulation of ATP-dependent activity], in Caco-2 Cells (PMID 34417632)
- dodecylbenzenesulfonic acid inhibits the reaction [the compound results in increased positive regulation of ATP-dependent activity], in Caco-2 Cells (PMID 34417632)
- Emulsifying Agents inhibits the reaction [the compound results in increased positive regulation of ATP-dependent activity], in Caco-2 Cells (PMID 34417632)
- polyethoxylated castor oil inhibits the reaction [the compound results in increased positive regulation of ATP-dependent activity], in Caco-2 Cells (PMID 34417632)
- [the compound binds to and affects the activity of ABCB1 protein] which results in increased positive regulation of ATP-dependent activity, in Cell-Free System (PMID 32497533)
- the compound results in increased positive regulation of ATP-dependent activity, in Caco-2 Cells (PMID 34417632)
- the compound promotes the reaction [Vinblastine results in increased positive regulation of cell death], in Hep G2 Cells (PMID 17982279)
- [alisol B 23-acetate results in increased positive regulation of cellular response to drug] which results in increased susceptibility to the compound, in Hep G2 Cells, K562 Cells (PMID 15294447)
- the compound inhibits the reaction [bisphenol A results in increased positive regulation of cell volume], in Embryonic Stem Cells, Myocytes, Cardiac (PMID 31830493)
- the compound inhibits the reaction [Soot results in increased positive regulation of cytosolic calcium ion concentration], in A549 Cells (PMID 33772346)
- [[the compound results in decreased signal release] which results in decreased export of Endocannabinoids] inhibits the reaction [8-hydroxy-11,12-epoxyeicosa-5,9,14-trienoic acid results in increased positive regulation of neutrophil migration], in Colon, Cell Line, Tumor (PMID 30102254)
- the compound inhibits the reaction [Soot results in increased positive regulation of reactive oxygen species biosynthetic process], in A549 Cells (PMID 33772346)
- the compound inhibits the reaction [bisphenol F results in increased protein serine/threonine phosphatase activity], in Embryonic Stem Cells, Myocytes, Cardiac (PMID 34023961)
- the compound results in decreased protein serine/threonine phosphatase activity, in Embryonic Stem Cells, Myocytes, Cardiac (PMID 34023961)
- the compound affects protein targeting to mitochondrion, in Embryonic Stem Cells, Myocytes, Cardiac, Mitochondria (PMID 34023961)
- [the compound affects protein targeting to mitochondrion] which results in decreased import of DNM1L protein, in Embryonic Stem Cells, Myocytes, Cardiac, Mitochondria (PMID 34023961)
- the compound inhibits the reaction [[bisphenol F affects protein targeting to mitochondrion] which results in increased import of DNM1L protein], in Embryonic Stem Cells, Myocytes, Cardiac, Mitochondria (PMID 34023961)
- [Chlorthalidone co-treated with the compound] affects regulation of blood pressure, in Cardiovascular System (PMID 2148148)
- the compound affects regulation of blood pressure, in Cardiovascular System (PMID 16644338, 18657652, 2148148)
- [the compound co-treated with Angiotensin-Converting Enzyme Inhibitors] results in decreased regulation of blood pressure, in Blood Vessels (PMID 2580183)
- the compound results in decreased regulation of blood pressure, in Cardiovascular System (PMID 1634645, 8582392)
- the compound results in decreased regulation of blood pressure, in Blood Vessels (PMID 2309606, 6862589)
- the compound affects regulation of cardiac muscle cell contraction, in Pluripotent Stem Cells, Myocytes, Cardiac (PMID 25237062)
- [the compound co-treated with N-(oxo-5,6-dihydrophenanthridin-2-yl)-N,N-dimethylacetamide hydrochloride] results in increased regulation of cellular response to drug, in Urinary Bladder, Cell Line, Tumor (PMID 19426673)
- [[the compound co-treated with N-(oxo-5,6-dihydrophenanthridin-2-yl)-N,N-dimethylacetamide hydrochloride] results in increased regulation of cellular response to drug] which results in increased import of Paclitaxel, in Urinary Bladder, Cell Line, Tumor (PMID 19426673)
- the compound results in increased regulation of cellular response to drug, in Urinary Bladder, Cell Line, Tumor (PMID 19426673)
- the compound results in increased regulation of cellular response to drug, in KB Cells (PMID 32497533)
- [the compound results in increased regulation of cellular response to drug] which results in increased import of Paclitaxel, in Urinary Bladder, Cell Line, Tumor (PMID 19426673)
- [Atenolol co-treated with the compound] results in decreased regulation of heart rate, in Heart (PMID 2897903)
- [Digoxin co-treated with the compound] affects regulation of heart rate, in Fetus, Heart (PMID 2189795)
- the compound results in decreased regulation of heart rate, in Heart (PMID 10678340, 15160669, 2209138)
- the compound results in decreased regulation of heart rate, in Cardiovascular System (PMID 11479482, 8582392)
- the compound results in increased regulation of heart rate, in Heart (PMID 6277182)
- [the compound results in decreased activity of ABCB1 protein] which affects regulation of toxin transport, in Caco-2 Cells (PMID 23200901)
- [Cilazapril co-treated with the compound] results in decreased renal sodium excretion, in Urine (PMID 1457087)
- the compound results in decreased renal sodium excretion, in Urine (PMID 1457087)
- the compound inhibits the reaction [ABCB1 protein results in decreased response to doxorubicin], in K562 Cells (PMID 33321149)
- [the compound co-treated with gambogic acid] affects response to endoplasmic reticulum stress, in Hep G2 Cells (PMID 24373880)
- [the compound co-treated with gambogic acid] affects response to reactive oxygen species, in Hep G2 Cells (PMID 24373880)
- [the compound co-treated with gambogic acid] affects response to reactive oxygen species, in K562 Cells (PMID 24373880)
- the compound results in decreased signal release, in Intestines, Organoids (PMID 30102254)
- [the compound results in decreased signal release] which results in decreased export of anandamide, in Intestines, Organoids (PMID 30102254)
- [the compound results in decreased signal release] which results in decreased export of Endocannabinoids, in Colon, Cell Line, Tumor (PMID 30102254)
- the compound results in decreased stem cell population maintenance, in Liver, Hepatocytes, Cell Line, Tumor, Side-Population Cells (PMID 29698666)
- the compound results in decreased transepithelial transport, in Caco-2 Cells (PMID 10751037, 34610281)
- [the compound results in decreased transepithelial transport] which results in decreased export of Olanzapine, in Caco-2 Cells (PMID 34610281)
- [the compound results in decreased transepithelial transport] which results in decreased transport of Atorvastatin, in Caco-2 Cells (PMID 10751037)
- [the compound co-treated with Nitroglycerin] inhibits the reaction [Dinoprost results in increased vasoconstriction], in Radial Artery (PMID 14688690)
- [the compound co-treated with Nitroglycerin] inhibits the reaction [Epinephrine results in increased vasoconstriction], in Radial Artery (PMID 14688690)
- [the compound co-treated with Nitroglycerin] inhibits the reaction [Phenylephrine results in increased vasoconstriction], in Radial Artery (PMID 14688690)
- the compound results in increased vasodilation, in Radial Artery (PMID 10700052)
- the compound results in decreased xenobiotic catabolic process, in Liver, Microsomes (PMID 7908050)
- [the compound results in decreased xenobiotic catabolic process] which results in decreased hydroxylation of Paclitaxel, in Liver, Microsomes (PMID 7908050)
- [[the compound results in decreased xenobiotic catabolic process] which results in decreased hydroxylation of Paclitaxel] which results in decreased chemical synthesis of 6-hydroxytaxol, in Liver, Microsomes (PMID 7908050)
- the compound results in decreased xenobiotic detoxification by transmembrane export across the plasma membrane, in Liver, Cell Line, Tumor (PMID 30659321)
- [the compound results in decreased xenobiotic detoxification by transmembrane export across the plasma membrane] which results in increased import of Sorafenib, in Liver, Cell Line, Tumor (PMID 30659321)
- the compound inhibits the reaction [Rifampin results in decreased xenobiotic export from cell], in Caco-2 Cells (PMID 26301745)
- the compound inhibits the reaction [[Rifampin results in decreased xenobiotic export from cell] which results in decreased export of clausenamide], in Caco-2 Cells (PMID 26301745)
- the compound results in decreased xenobiotic transmembrane transport, in Madin Darby Canine Kidney Cells (PMID 23976943)
- the compound results in decreased xenobiotic transmembrane transport, in Caco-2 Cells (PMID 23976943)
- [the compound results in decreased xenobiotic transmembrane transport] which results in decreased uptake of and results in decreased export of Digoxin, in Madin Darby Canine Kidney Cells (PMID 23976943)
- [the compound results in decreased xenobiotic transmembrane transport] which results in decreased uptake of and results in decreased export of Digoxin, in Caco-2 Cells (PMID 23976943)

Compound: Verapamil (MeSH D014700)
